RDH12 (Homo sapiens): relations recorded in Comparative Toxicogenomics Database
This database curates links between chemicals and genes. Its gene-to-gene pairs are inferred by rule, often only because both genes are linked to the same chemical, so the cited papers may not show a direct effect.

RDH12 changes the state of ALB [PMID 16269441, 17184834]; APOD [PMID 16269441, 16461020]; FN1 [PMID 16269441, 17225872]; PTGDS [PMID 16269441, 16461020]; PTK2 [PMID 16269441, 16531423, 17618090, 17942326]; RBP4 [PMID 16269441, 16461020, 16762690, 18316031, 21591606]; TTR [PMID 16269441, 21591606].
RDH12 controls consumption of all-trans-retinal [PMID 10753906, 12226107, 15258582, 15322982, 15865448, 16269441 and 1 more].
RDH12 controls production of all-trans-retinol [PMID 1503811, 10753906, 12226107, 12372410, 12435598, 15258582 and 3 more].
RDH12 has its expression controlled by NOG [PMID 27188386]; PPARA [PMID 19710929].
RDH12 is affected by 4,4'-sulfonyldiphenol [PMID 31601247]; Arsenic [PMID 32525701]; CGP 52608 [PMID 28238834]; N-Nitrosopyrrolidine [PMID 32234424]; S-(1,2-dichlorovinyl)-L-cysteine [PMID 35811015]; benzo[a]pyrene [PMID 27901495]; bis(2-ethylhexyl) phthalate [PMID 31163220]; bisphenol A [PMID 31601247]; copper(II) sulfate [PMID 19549813]; cyclosporin A [PMID 20106945, 25562108]; dicrotophos [PMID 28302478]; dorsomorphin [PMID 27188386]; fulvestrant [PMID 31601247]; hydroquinone [PMID 31256213]; lipopolysaccharide [PMID 35811015]; p-chloromercuribenzoic acid [PMID 26272509, 27188386]; pirinixic acid [PMID 19710929]; propanal [PMID 26079696]; quercetin [PMID 21632981]; sodium arsenite [PMID 29301061, 29361514]; sodium dodecyl sulfate [PMID 31734321]; valproic acid [PMID 25979313, 29154799, 35594946].
RDH12 is in a complex with RORA.